Ortholog: 26-hydroxylase
KEGG ortholog K14985
Symbol: CYP18A1
EC: 1.14.-.-

## Reactions catalysed
  20-Hydroxyecdysone <=> 20,26-Dihydroxyecdysone (R08143)

## Pathways
  Insect hormone biosynthesis (map00981)

## Functional classification
  KEGG Orthology (KO) > Brite Hierarchies > Protein families: metabolism > Cytochrome P450
  Cytochrome P450 > Cytochrome P450, animal type > CYP18 family

## Genes in model organisms
  Drosophila melanogaster (fruit fly): Cyp18a1

## References
  Bassett MH et al. Sequence and developmental expression of Cyp18, a member of a new cytochrome P450 family from Drosophila. Mol Cell Endocrinol 131:39-49 (1997) PMID:9256362
  Guittard E et al. CYP18A1, a key enzyme of Drosophila steroid hormone inactivation, is essential for metamorphosis. Dev Biol 349:35-45 (2011) doi:10.1016/j.ydbio.2010.09.023
